Reaction: AH2 (MNXM1102421) + N2 (MNXM51036) = A (MNXM35) + hydrazine (MNXM728383)
Not balanced or not checked.

The same reaction in each source database:
- ModelSEED: Hydrazine + A = N2 + AH2

Names: hydrazine:acceptor oxidoreductase; R07174
EC numbers: 1.7.99.8 (Transferred entry: 1.7.2.8)
Source identifiers: ModelSEED rxn07198
MetaNetX MNXR135535
